Organism: Beijerinckia indica subsp. indica (strain ATCC 9039 / DSM 1715 / NCIMB 8712)

Sub-pathway: 1-deoxy-D-xylulose 5-phosphate from D-glyceraldehyde 3-phosphate and pyruvate
Step 1 of 1: 1-deoxy-D-xylulose-5-phosphate synthase, gene dxs (Bind_1811), UniProt B2IDK3, EC 2.2.1.7
  D-glyceraldehyde 3-phosphate + pyruvate + H(+) = 1-deoxy-D-xylulose 5-phosphate + CO2 [RHEA:12605]
  Cofactors: Mg(2+), thiamine diphosphate
  Evidence for the pathway: by sequence model

Pathway: 1-deoxy-D-xylulose 5-phosphate biosynthesis (metabolic intermediate biosynthesis) in Beijerinckia indica subsp. indica (strain ATCC 9039 / DSM 1715 / NCIMB 8712).
